Activation of MEK-ERK1/2 leads to deficits in learning and cognition via disrupted neurotransmitter release
Adverse outcome pathway 499, AOP-Wiki. Short name: MEK-ERK1/2 activation leading to deficits in learning and cognition

Abstract:
Metal mixture activation of ERK1/2 and JNK1/2 in astrocytes leads to increased Ca2+ release (Asit Rai and others 2010). Alterations to calcium, an essential nutrient which is required in multiple cellular and physiological functions, such as cell adhesion, signal transduction, and neurotransmission can be expected to have downstream effects in those functions (Antonio et al., 2002). Changes in neurotransmission can then lead to changes in learning and cognitition (Neal and Guilarte 2010).
MEK-ERK1/2 is important in understanding uptake of metals into the brain and its relationship to deficits in learning and cognition from exposure to metals commonly detected at Superfund sites including lead, cadmium, manganese, and arsenic. Current risk assessment guidance dictates a largely chemical-by-chemical evaluation of exposures and risks, which fails to adequately address potential interactions with other chemicals, nonchemical stressors, and genetic factors. Cumulative risk assessment methods and approaches are evolving to meet regulatory needs, (MacDonell et al., 2013; Backhaus and Faust 2012; IPCS Workshop 2009) but significant challenges remain. As our understanding of complex exposures and interactions continues to grow, synthesis and integration across disciplines and studies focused on different aspects of the environmental fate–exposure–toxicology–health outcome continuum are required to assess the likelihood of adverse effects and to support cumulative risk assessment. Environmental exposures are virtually always to complex mixtures (Katherine von Stackelberg et al., 2015).

Events in order:
1. Molecular initiating event: Activation of mitogen-activated protein kinase kinase, extracellular signal-regulated kinase 1/2 [molecular level]
2. Key event: Increase, intracellular calcium [cellular level]
3. Key event: Disruption, neurotransmitter release [molecular level]
4. Adverse outcome: Impairment, Learning and memory [individual level]

Causal links:
- Activation of mitogen-activated protein kinase kinase, extracellular signal-regulated kinase 1/2 leads to Increase, intracellular calcium (adjacent, evidence moderate)
- Increase, intracellular calcium leads to Disruption, neurotransmitter release (adjacent, evidence moderate)
- Disruption, neurotransmitter release leads to Impairment, Learning and memory (adjacent, evidence moderate)

Prototypical stressors: Lead (CAS 7439-92-1); Arsenic (CAS 7440-38-2); Cadmium (CAS 7440-43-9); Manganese (CAS 7439-96-5); Heavy metals (cadmium, lead, copper, iron, nickel)

Taxa (evidence): Rattus norvegicus (moderate), Mus musculus (moderate), Homo sapiens (moderate)
Life stages: All life stages (high)
Sex: Unspecific (moderate)

Background:
This AOP was developed as part of an Environmental Protection Agency effort to increase the impact of AOPs published in the peer-reviewed literature, but heretofore unrepresented in the AOP-Wiki, by facilitating their entry and update. The originating work for this AOP was Katherine von Stackelberg & Elizabeth Guzy & Tian Chu & Birgit Claus Henn, 2015. Exposure to Mixtures of Metals and Neurodevelopmental Outcomes: A Multidisciplinary Review Using an Adverse Outcome Pathway Framework, Risk Analysis, John Wiley & Sons, vol. 35(6), pages 971-1016, June. This publication, and the work cited within, were used create and support this AOP and its respective KE and KER pages.
An examination of neurodevelopmental disorders and subclinical effects using multi-domain global neurodevelopment assessments is warranted as they can have profound population level implications. In the context of neurotoxicity, neurodevelopmental pathways in the developing human brain are not fully understood (Schubert et al., 2015; Bal-Price et al., 2015) although there are a number of commonly observed phenomena which may take part in those pathways e.g. changes in intracellular calcium, ROS generation, apoptosis, and neurotransmitter disruption. This AOP highlights a specific set of response-response relationships using a subset of those commonly observed phenonema related to metals and metal mixture exposures leading to deficits in learning and cognition.
The focus of the originating work was to conduct a review of the literature on relationships between prenatal and early life exposure to mixtures of lead (Pb), arsenic (As), cadmium (Cd), and manganese (Mn) with neurodevelopmental outcomes and then use an AOP framework to integrate lines of evidence from multiple disciplines based on evolving guidance developed by the Organization for Economic Cooperation and Development (OECD). Importantly, the review considered whether exposures to mixtures of metals was associated with neurodevelopment effects that were greater or less than effects from exposure to each individual metal.

Development strategy:
The originating authors conducted a literature search to develop a database of publications categorized by discipline or field of study: toxicology, epidemiology, exposure, and gene-environment interaction. The literature search relied on standard search engines such as PubMed, Web of Science, Google Scholar, Environmental Index, Scopus, Toxline, and Toxnet and the search strategy included terms related to metal mixtures, individual metals (e.g., arsenic, lead, manganese, and cadmium), neurodevelopmental health outcomes, and associated Medical Subject Headings (MeSH) terms. The originating authors reviewed references from individual citations to identify additional studies not captured through the literature search itself. They then included all relevant publications through September 2013. Only studies focused primarily on developmental or neurotoxic endpoints were included; those focused on carcinogenesis or other systemic effects were not included unless there was a particular relevance to a neurotoxic or developmental outcome.
The scope of the aforementioned EPA project was limited to re-representing the AOP(s) as presented in the originating publication. The literature used to support this AOP and its constituent pages began with the originating publication and followed to the primary, secondary, and tertiary works cited therein.
KE and KER page creation and re-use was determined using Handbook principles where page re-use was preferred. Once a baseline level of information was populated for the AOP the authors of the originating publication were contacted for collaboration.
Efforts were made not to editorialize or otherwise add any content to the AOP or its constituent pages that weren’t provided in the primary, secondary, or tertiary literature. In some cases, however, descriptive content was added to pages e.g., assays on a KE page, even if they weren’t specifically provided in the literature stemming from the originating publication.

Regulatory relevance (Impairment, Learning and memory):
A prime example of impairments in learning and memory as the adverse outcome for regulatory action is developmental lead exposure and IQ function in children (Bellinger, 2012). Most methods are well established in the published literature and many have been engaged to evaluate the effects of developmental thyroid disruption. The US EPA and OECD Developmental Neurotoxicity (DNT) Guidelines (OCSPP 870.6300 or OECD TG 426) as well as OECD TG 443 (OECD, 2018) both require testing of learning and memory (USEPA, 1998; OECD, 2007) advising to use the following tests passive avoidance, delayed-matching-to-position for the adult rat and for the infant rat, olfactory conditioning, Morris water maze, Biel or Cincinnati maze, radial arm maze, T-maze, and acquisition and retention of schedule-controlled behavior. These DNT Guidelines have been deemed valid to identify developmental neurotoxicity and adverse neurodevelopmental outcomes (Makris et al., 2009).
Also, in the frame of the OECD GD 43 (2008) on reproductive toxicity, learning and memory testing may have potential to be applied in the context of developmental neurotoxicity studies. However, many of the learning and memory tasks used in guideline studies may not readily detect subtle impairments in cognitive function associated with modest degrees of developmental thyroid disruption (Gilbert et al., 2012).

Overall assessment:
1. Support for Biological Plausibility of KERs | Defining Question | High (Strong) | Moderate | Low (Weak)
| Is there a mechanistic relationship between KEup and KEdown consistent with established biological knowledge? | Extensive understanding of the KER based on extensive previous documentation and broad acceptance. | KER is plausible based on analogy to accepted biological relationships, but scientific understanding is incomplete | Empirical support for association between KEs , but the structural or functional relationship between them is not understood.
Relationship 2942: Activation of MEK, ERK1/2 (2146) leads to Increase, intracellular calcium (1339) | Moderate Empirical evidence indicates a complex relationship between MEK, ERK1/2 activation and inhibition and Ca2+ response including Ca2+ feeding back into a ERK1/2 activation. This relationship appears to vary across species and cell type.
Relationship 2954: Increase, intracellular calcium (1339) leads to Disruption, neurotransmitter release (2151) | Strong Intracellular calcium regulation is broadly known as being an important aspect of a number of processes in a variety of cells and is particularly critical in nerve cell terminals where it mediates transmitter release.
Relationship 2955: Disruption, neurotransmitter release (2151) leads to Impairment, Learning and memory (341) | Strong The role of various neurotransmitters and receptors in cognitive function and memory formation are well studied.

Domain of applicability:
Life Stage
Life stages applicable to this AOP encompass the full life cycle. Many of the key events are measured in pregnant females with the adverse outcome (impairment, learning and memory) measured at all life stages.
Taxonomic Applicability
Most evidence for this AOP is derived from rodents and humans where rodents were selected with their ability to model human responses.
Sex Applicability
This AOP is applicable to all sexes.

Essentiality of the key events:
2. Essentiality of KEs | Defining question | High (Strong) | Moderate | Low (Weak)
| Are downstream KEs and/or the AO prevented if an upstream KE is blocked? | Direct evidence from specifically designed experimental studies illustrating essentiality for at least one of the important KEs | Indirect evidence that sufficient modification of an expected modulating factor attenuates or augments a KE | No or contradictory experimental evidence of the essentiality of any of the KEs.
MIE 2146:Activation of MEK, ERK1/2 | Moderate MEK, ERK1/2 activation is fundamental in delivering signals which regulate the cell cycle, proliferation, differentiation, adhesion, and more. Disruptions in this activation have wide reaching effects however, there is evidence that downstream KEs can also activate this KE.
KE 1339: Increase, intracellular calcium | High Calcium, as a primary intracellular messenger in neurons and regulator of cell responses to stress has been shown to directly affect neurotransmitter release with manipulation.
KE 2151: Disruption, neurotransmitter release | High Neurotransmitter receptor blocking experiments have shown to directly impair learning and memory tasks in rodents.
AO 341: Impairment, Learning and memory | N/A
AOP 499 | High/Moderate There is direct evidence contained KER 2955.

Weight of evidence:
3. Empirical Support for KERs | Defining Questions | High (Strong) | Moderate | Low (Weak)
| Does empirical evidence support that a change in KEup leads to an appropriate change in KEdown? Does KEup occur at lower doses and earlier time points than KE down and is the incidence of KEup > than that for KEdown? Inconsistencies? | if there is dependent change in both events following exposure to a wide range of specific stressors (extensive evidence for temporal, dose- response and incidence concordance) and no or few data gaps or conflicting data | if there is demonstrated dependent change in both events following exposure to a small number of specific stressors and some evidence inconsistent with the expected pattern that can be explained by factors such as experimental design, technical considerations, differences among laboratories, etc. | if there are limited or no studies reporting dependent change in both events following exposure to a specific stressor (i.e., endpoints never measured in the same study or not at all), and/or lacking evidence of temporal or dose- response concordance, or identification of significant inconsistencies in empirical support across taxa and species that don’t align with the expected pattern for the hypothesized AOP
Relationship 2942: Activation of MEK, ERK1/2 (2146) leads to Increase, intracellular calcium (1339) | Moderate The evidence collection strategy for this AOP focused mainly on metal and metal mixture exposures, of which, there were many that showed dependent change in both these events following exposure.
Relationship 2954: Increase, intracellular calcium (1339) leads to Disruption, neurotransmitter release (2151) | Moderate The evidence collection strategy for this AOP focused mainly on metal and metal mixture exposures, of which, there were many that showed dependent change in both these events following exposure.
Relationship 2955: Disruption, neurotransmitter release (2151) leads to Impairment, Learning and memory (341) | Moderate The evidence collection strategy for this AOP focused mainly on metal and metal mixture exposures, of which, there were many that showed dependent change in both these events following exposure.

Known modulating factors:
Modulating Factor (MF) | Influence or Outcome | KER(s) involved
| |

Potential applications:
Developmental neurotoxicity (DNT) is an adverse outcome of concern to multiple regulatory agencies. In vitro screening assays for MEK-ERK1/2 activation would not be recommended as a direct alternative or replacement to established DNT assays like OECD Test No. 426 (OECD 2007). However, detection of MEK-ERK1/2 activation in neuronal cell types may be used to prioritize chemicals with potential to elicit neurotoxicity and flag them for testing in ortogonal assays for evaluating DNT, including proposed alternative test methods (Bal-Price et al. 2018; Crofton et al 2022).

References:
Antonio, M. Teresa, Noelia López, and M. Luisa Leret. "Pb and Cd poisoning during development alters cerebellar and striatal function in rats." Toxicology 176.1-2 (2002): 59-66.
Asit Rai and others, Characterization of Developmental Neurotoxicity of As, Cd, and Pb Mixture: Synergistic Action of Metal Mixture in Glial and Neuronal Functions, Toxicological Sciences, Volume 118, Issue 2, December 2010, Pages 586–601, https://doi.org/10.1093/toxsci/kfq266
Backhaus T, Faust M. Predictive environmental risk assessment of chemical mixtures: A conceptual framework. Environmental Science & Technology, 2012; 46(5):2564–2573.
Bal-Price A, Crofton KM, Sachana M, Shafer TJ, Behl M, Forsby A, Hargreaves A, Landesmann B, Lein PJ, Louisse J, Monnet-Tschudi F, Paini A, Rolaki A, Schrattenholz A, Sunol C, van Thriel C, Whelan M, Fritsche E. Putative adverse outcome pathways relevant to neurotoxicity. Critical Reviews in Toxicology, 2015; 45(1):83–91.
Bal-Price A, Hogberg HT, Crofton KM, Daneshian M, FitzGerald RE, Fritsche E, Heinonen T, Hougaard Bennekou S, Klima S, Piersma AH, Sachana M, Shafer TJ, Terron A, Monnet-Tschudi F, Viviani B, Waldmann T, Westerink RHS, Wilks MF, Witters H, Zurich MG, Leist M. Recommendation on test readiness criteria for new approach methods in toxicology: Exemplified for developmental neurotoxicity. ALTEX. 2018;35(3):306-352. doi: 10.14573/altex.1712081. Erratum in: ALTEX. 2019;36(3):506.
Crofton KM, Bassan A, Behl M, Chushak YG, Fritsche E, Gearhart JM, Marty MS, Mumtaz M, Pavan M, Ruiz P, Sachana M, Selvam R, Shafer TJ, Stavitskaya L, Szabo DT, Szabo ST, Tice RR, Wilson D, Woolley D, Myatt GJ. Current status and future directions for a neurotoxicity hazard assessment framework that integrates in silico approaches. Comput Toxicol. 2022 May;22:100223. doi: 10.1016/j.comtox.2022.100223.
International Programme on Chemical Safety (IPCS),World Health Organization (WHO). Assessment of combined exposures to multiple chemicals. Report of a WHO/IPCS International Workshop, 2009.
Izquierdo, Ivan. Role of NMDA receptors in memory. Trends in Pharmacological Sciences 12.4 (1991): 128-129
Katherine von Stackelberg & Elizabeth Guzy & Tian Chu & Birgit Claus Henn, 2015. "Exposure to Mixtures of Metals and Neurodevelopmental Outcomes: A Multidisciplinary Review Using an Adverse Outcome Pathway Framework," Risk Analysis, John Wiley & Sons, vol. 35(6), pages 971-1016, June.
Lupușoru CE, Popa EG, Sandu RB, Buca BR, Mititelu-Tarțău L, Lupușoru RV, The influence of Bidens tripartita extracts on psychomotor abilities and cognitive functions in rats. Farmacia, 2017; 65(2): 284-288.
MacDonell MM, Haroun LA, Teuschler LK, Rice GE, Hertzberg RC, Butler JP, Chang Y-S, Clark SL, John AP, Perry CS, Garcia SS, Jacob JH, Scofield MA. 2013. Cumulative risk assessment toolbox:Methods and approaches for the practitioner. Journal of Toxicology, 2013; Article ID 310904, doi:10.1155/2013/310904.
Navarette M, Perea G, Maglio L, Pastor J, de Sola RG, Araque A. Astrocyte calcium signal and gliotransmission in human brain tissue. Cerebral Cortex, 2013; 23:1240–1246.
Neal, A.P., Guilarte, T.R. Molecular Neurobiology of Lead (Pb2+): Effects on Synaptic Function. Mol Neurobiol 42, 151–160 (2010). https://doi.org/10.1007/s12035-010-8146-0
OECD (2007), Test No. 426: Developmental Neurotoxicity Study, OECD Guidelines for the Testing of Chemicals, Section 4, OECD Publishing, Paris, https://doi.org/10.1787/9789264067394-en.
Schubert D, Martens GJM, Kolk SM. Molecular underpinnings of prefrontal cortex development in rodents provide insights into the etiology of neurodevelopmental disorders. Molecular Psychiatry, 2013; 2014:1–15.